Reaction: 1,3-beta-D-Glucan(n+1) + H2O <=> D-Glucose + 1,3-beta-D-Glucan(n)
KEGG reaction R06204

Equation:
1,3-beta-D-Glucan(n+1) + H2O <=> D-Glucose + 1,3-beta-D-Glucan(n)

Compounds:
* H2O (C00001, H2O)
* D-Glucose (C00031, C6H12O6)

Enzymes:
* glucan endo-1,3-beta-D-glucosidase (EC 3.2.1.39)

Comment:
* Same as: R00308
